Reaction: Ferredoxin (oxidized) 2[4Fe-4S] = Ferredoxin (reduced) 2[4Fe-4S]
Not balanced or not checked.
Compounds:
- Ferredoxin (oxidized) 2[4Fe-4S] (MNXM96997; biggM:fdox)
- Ferredoxin (reduced) 2[4Fe-4S] (MNXM96998; biggM:fdred)

The same reaction in each source database:
- ModelSEED: ferredoxin (reduced) 2[4Fe-4S] = ferredoxin (oxidized) 2[4Fe-4S]

Names: Ech Hydrogenase

Source identifiers: ModelSEED rxn13768
MetaNetX MNXR137706
